very long chain fatty acid biosynthesis I

Organisms with evidence: Arabidopsis thaliana, Saccharomyces cerevisiae, Homo sapiens
Source: MetaCyc

Reaction steps:
1. malonyl-CoA + a very-long-chain 2,3,4-saturated fatty acyl CoA => a very-long-chain oxoacyl-CoA + CO2 + coenzyme A (EC 2.3.1.199; RXN-7697)
   enzyme: very-long-chain 3-ketoacyl-CoA synthase [Arabidopsis thaliana], encoded by CER6 (At1g68530), KCS1 (At1g01120), FAE1 (At4g34520)
2. a very-long-chain oxoacyl-CoA + NADPH + H+ => a very-long-chain (3R)-3-hydroxyacyl-CoA + NADP+ (EC 1.1.1.330; RXN-7698)
   enzyme: very-long-chain 3-oxoacyl-CoA reductase [Arabidopsis thaliana], encoded by KCR1 (At1g67730)
   enzyme: very-long-chain 3-oxoacyl-CoA reductase [Saccharomyces cerevisiae], encoded by IFA38 (YBR159W)
3. a very-long-chain (3R)-3-hydroxyacyl-CoA => a very-long-chain trans-2,3-dehydroacyl-CoA + H2O (EC 4.2.1.134; RXN-11750)
   enzyme: very-long-chain 3-hydroxyacyl-CoA dehydratase [Saccharomyces cerevisiae], encoded by PHS1 (YJL097W); located in endoplasmic reticulum membrane
   enzyme: very-long-chain 3-hydroxyacyl-CoA dehydratase [Arabidopsis thaliana], encoded by PAS2 (At5g10480); located in endoplasmic reticulum membrane
4. a very-long-chain trans-2,3-dehydroacyl-CoA + NADPH + H+ => a very-long-chain 2,3,4-saturated fatty acyl CoA + NADP+ (EC 1.3.1.93; RXN-7711)
   enzyme: very-long-chain enoyl-CoA reductase [Saccharomyces cerevisiae], encoded by TSC13 (YDL015C); located in endoplasmic reticulum membrane
   enzyme: very-long-chain enoyl-CoA reductase [Arabidopsis thaliana], encoded by CER10 (At3g55360); located in endoplasmic reticulum membrane
   enzyme: very-long-chain enoyl-CoA reductase [Homo sapiens], encoded by TECR (Q9NZ01); located in endoplasmic reticulum membrane, endoplasmic reticulum, cytoplasm

Genes (10): CER6, KCS1, FAE1, KCR1, IFA38, PHS1, PAS2, TSC13, CER10, TECR

Identifier: PWY-5080
Synonyms: VLCFAs biosynthesis I
Pathway class: Fatty Acid Biosynthesis
Expected taxonomic range: Bacteria; Eukaryota
